Curated chemical-gene interactions, Comparative Toxicogenomics Database
Organism: organism not stated

Interactions in context:
- the compound binds to and results in increased activity of [GRIA1 protein binds to GRIA2 protein] (PMID 21923187)

Compound: 2-amino-3-(4-chloro-3-hydroxy-5-isoxazolyl)propionic acid (MeSH C474829)
